Reaction: dATP (MNXM286) + Glutaredoxin (oxidized) (MNXM729075) + H2O (WATER) = ATP (MNXM3) + Glutaredoxin (reduced) (MNXM741333)
Mass and charge balanced.

The same reaction in each source database:
- SABIO-RK: H2O + dATP + Oxidized thioredoxin = ATP + Reduced thioredoxin

Names: ribonucleoside-triphosphate reductase (thioredoxin)
EC numbers: 1.17.4.2 (ribonucleoside-triphosphate reductase (thioredoxin))
Source identifiers: SABIO-RK 2051
MetaNetX MNXR146340
